EC 6.3.2.10, UDP-N-acetylmuramoyl-tripeptide---D-alanyl-D-alanine ligase (SABIO-RK enzyme)
Other names: UDP-N-acetylmuramoyl-L-alanyl-D-glutamyl-L-lysine:D-alanyl-D-alanine ligase (ADP-forming); MurF synthetase; UDP-N-acetylmuramoyl-L-alanyl-D-glutamyl-L-lysyl-D-alanyl-D-alanine synthetase; UDP-N-acetylmuramoylalanyl-D-glutamyl-lysine-D-alanyl-D-alanine ligase; uridine diphosphoacetylmuramoylpentapeptide synthetase; UDPacetylmuramoylpentapeptide synthetase; UDP-MurNAc-L-Ala-D-Glu-L-Lys:D-Ala-D-Ala ligase
Class: Ligases > Forming carbon-nitrogen bonds > Acid--amino-acid ligases (peptide synthases)

Reactions measured:
- ATP + D-Alanyl-D-alanine + UDP-N-acetylmuramoyl-L-alanyl-D-glutamyl-L-lysine <-> ADP + Phosphate + UDP-N-acetylmuramoyl-L-alanyl-D-glutamyl-L-lysyl-D-alanyl-D-alanine
- ATP + D-Alanyl-D-alanine + UDP-N-acetylmuramoyl-L-alanyl-gamma-D-glutamyl-L-lysine <-> ADP + Phosphate + UDPMurAc(oyl-L-Ala-D-gamma-Glu-L-Lys-D-Ala-D-Ala)
- ATP + D-Alanyl-D-alanine + UDP-N-acetylmuramoyl-L-alanyl-D-gamma-glutamyl-meso-2,6-diaminopimelate <-> ADP + Phosphate + UDP-N-acetylmuramoyl-L-alanyl-D-glutamyl-6-carboxy-L-lysyl-D-alanyl-D-alanine
- ATP + D-Alanyl-D-phenylalanine + UDP-N-acetylmuramoyl-L-alanyl-D-gamma-glutamyl-meso-2,6-diaminopimelate <-> ADP + Phosphate + UDP-N-acetylmuramoyl-L-alanyl-D-glutamyl-6-carboxy-L-lysyl-D-alanyl-D-phenylalanine
- ATP + D-Alanyl-D-lactate + UDP-N-acetylmuramoyl-L-alanyl-D-gamma-glutamyl-meso-2,6-diaminopimelate <-> ADP + Phosphate + UDP-N-acetylmuramoyl-L-alanyl-D-glutamyl-6-carboxy-L-lysyl-D-alanyl-D-lactate
- ATP + D-Alanyl-D-2-hydroxybutanoate + UDP-N-acetylmuramoyl-L-alanyl-D-gamma-glutamyl-meso-2,6-diaminopimelate <-> ADP + Phosphate + UDP-N-acetylmuramoyl-L-alanyl-D-glutamyl-6-carboxy-L-lysyl-D-alanyl-D-2-hydroxybutanoate
- ATP + D-Alanyl-D-methionine + UDP-N-acetylmuramoyl-L-alanyl-D-gamma-glutamyl-meso-2,6-diaminopimelate <-> ADP + Phosphate + UDP-N-acetylmuramoyl-L-alanyl-D-glutamyl-6-carboxy-L-lysyl-D-alanyl-D-methionine